fructan degradation locus of Streptococcus pneumoniae (PUL0279)

Experimentally studied polysaccharide utilization locus (dbCAN-PUL).
Substrate: fructan
Direction: degradation
Organism: Streptococcus pneumoniae
Genome: CP000410.2, 1598353-1605802
Loci: SPD_1582-SPD_1587
Evidence: gene deletion mutant and growth assay, qRT-PCR
PMID: 23264576
CAZyme families: GH32
Paper: The ABC transporter encoded at the pneumococcal fructooligosaccharide utilization locus determines the ability to utilize long- and short-chain fructooligosaccharides. 23264576, J Bacteriol. 2013 Mar;195(5):1031-41. doi: 10.1128/JB.01560-12. Epub 2012 Dec 21.

Streptococcus pneumoniae is an important human pathogen that requires carbohydrates for growth. The significance of carbohydrate acquisition is highlighted by the genome encoding more than 27 predicted carbohydrate transporters. It has long been known that about 60% of pneumococci could utilize the fructooligosaccharide inulin as a carbohydrate source, but the mechanism of utilization was unknown. Here we demonstrate that a predicted sucrose utilization locus is actually a fructooligosaccharide utilization locus and imparts the ability of pneumococci to utilize inulin. Genes in strain TIGR4 predicted to encode an ABC transporter (SP_1796-8) and a beta-fructosidase (SP_1795) are required for utilization of several fructooligosaccharides longer than kestose, which consists of two beta(2-1)-linked fructose molecules with a terminal alpha(1-2)-linked glucose molecule. Similar to other characterized pneumococcal carbohydrate utilization transporter family 1 transporters, growth is dependent on the gene encoding the ATPase MsmK. While the majority of pneumococcal strains encode SP_1796-8 at this genomic location, 19% encode an alternative transporter. Although strains encoding either transporter can utilize short-chain fructooligosaccharides for growth, only strains encoding SP_1796-8 can utilize inulin. Exchange of genes encoding the SP_1796-8 transporter for those encoding the alternative transporter resulted in a TIGR4 strain that could utilize short-chain fructooligosaccharide but not inulin. These data demonstrate that the transporter encoded at this locus determines the ability of the bacteria to utilize long-chain fructooligosaccharides and explains the variation in inulin utilization between pneumococcal strains.

Genes in order:

SPD_1582, 1-1320 (-): CAZyme, GH32
SPD_1583, 1330-2175 (-): transporter, TC 3.A.1.1.20
SPD_1584, 2177-3079 (-): transporter, TC 3.A.1.1.20
SPD_1585, 3175-4485 (-): transporter, TC 3.A.1.1.20
SPD_1586, 4612-5607 (-): transcription factor, LacI,DBD-SUPERFAMILY + 0036955
SPD_1587, 5969-7450 (-): transcription factor, HTH_Mga,Mga,PRD_Mga,DBD-SUPERFAMILY + 0039384,DBD-SUPERFAMILY + 0040266